Cell cycle
Organism: Canis familiaris. WikiPathways WP1200.
This pathway was inferred from Homo sapiens pathway WP179(r30295)] with a 80% conversion rate.
Classified as: cell cycle pathway

The cell cycle is the series of events that takes place in a cell leading to its division and duplication (replication). Regulation of the cell cycle involves processes crucial to the survival of a cell, including the detection and repair of genetic damage as well as the prevention of uncontrolled cell division. Two key classes of regulatory molecules, cyclins and cyclin-dependent kinases (CDKs), determine a cell's progress through the cell cycle. From Wikipedia.

Steps of the pathway (the order is not curated; it follows the arrows of the diagram):
1. DNA damage checkpoint -> ATR (dashed line)
2. DNA damage checkpoint -> PRKDC (dashed line)
3. PRKDC -> TP53
4. TP53 -> CDKN1A
5. TP53 -> GADD45A
6. TP53 -> YWHAG
7. CDKN1A -| (CCNE2, CCNE1)
8. GADD45A -| (CCNB2, CCNB3, CCNB1)
9. YWHAG -| (CCNB2, CCNB3, CCNB1)
10. ARF -| MDM2
11. MDM2 -| RB1
12. MDM2 -| TP53
13. Growth Factor -> MAPK; pathway; signaling (dashed line)
14. MAPK; pathway; signaling -> (CDK6, CDK4) (dashed line)
15. (CDK6, CDK4) -| RB1
16. (CDK6, CDK4) -| RBL1
17. RB1 is linked to ABL1
18. RB1 -| E2F
19. RBL1 -| E2F
20. Growth Factor withdrawal -> GSK3B (dashed line)
21. GSK3B -| (CCND2, CCND3)
22. EP300 -> TP53
23. TGFB1 -> (SMAD3, SMAD4) (dashed line)
24. (ATM, ATR) -> TP53 (PMID 9733515)
25. ATM -> CHEK1
26. MPEG1 -> BUB1B
27. (SCF, SKP2) -> CDKN1B
28. (SCF, SKP2) -> CDKN1A
29. CDKN1B -| (CCND2, CCND3)
30. CDKN1B -| (CCNE2, CCNE1)
31. SMAD4 -> CDKN2A
32. SMAD4 -> CDKN1B
33. CDKN2A -| (CCND2, CCND3)
34. (CHEK2, CHEK1) -> TP53
35. (CHEK2, CHEK1) -| CDC25A
36. (CHEK2, CHEK1) -| (CDC25B, CDC25C)
37. CDC25A -> (CDK6, CDK4)
38. CDC25A -> CDK2
39. CDC25A -> CDC2 (CDK1)
40. CDK2 -> CDC6 (dashed line)
41. CDK2 -| RB1
42. CDC6 -> ORC
43. ORC is linked to MCM
44. ORC -> DNA
45. CDC2 (CDK1) -> RB1
46. (CDC25B, CDC25C) -> CDC2 (CDK1)
47. CDC2 (CDK1) -> PLK1
48. PLK1 -> (CDC25B, CDC25C)
49. (MAD2L1 (LOC476070), MAD1L1, MAD2L2) -| (CDC20, APC/C)
50. (CDC20, APC/C) -> (PTTG3, PTTG1, PTTG2)
51. (CDC20, APC/C) -> (CDH1, APC/C) (dashed line)
52. (PTTG3, PTTG1, PTTG2) -| ESPL1
53. ESPL1 -| SMC1A
54. (CDH1, APC/C) -> CDC2 (CDK1)
55. PCNA -| (CCND2, CCND3)
56. 14-3-3 is linked to (CDC25B, CDC25C)
57. (SCF, SKP2) -> (CCNE2, CCNE1)
58. CDC45L -> MCM
59. WEE1 -| CDC2 (CDK1)
60. PKMYT1 -| CDC2 (CDK1)
61. PKMYT1 -| PLK1
62. HDAC is linked to RB1
63. (E2F, TFDP1) -> DNA
64. DNA -> (CCNE2, CCNE1)
65. DNA -> S-phase proteins (dashed line)
66. (DBF4, CDC7) -> MCM
67. TBC1D8 -| MEN
68. MEN -> (CDC14A, CDC14B)
69. (CDC14A, CDC14B) -> (CDH1, APC/C)

Also drawn, without a connecting line: (CCNA2, CCNA1); MCM (Mini-Chromosome Maintenance) complex (MCM7, MCM6, MCM4, MCM2, MCM5, MCM3); (CCNH, CDK2); ORC (Origin Recognition complex) (ORC4L, ORC3L, ORC1L, ORC5L, ORC2L, ORC6L); Transcription Factor E2F (UBE2F, E2F3, RBL1, E2F1, E2F4, E2F2, E2F6, E2F5); Histone Deacetylases (LOC607662 (HDAC4), LOC486589 (HDAC7), LOC480957 (HDAC8), LOC487309 (HDAC1), LOC490941 (HDAC5), LOC480907 (HDAC6), LOC478040 (HDAC3), LOC475035 (HDAC2)); GeneProduct

Gene products (89): PTTG1, CDKN2A, YWHAG, CDK6, CCNA2, CDC20, MPEG1, CCNE2, CDC25B, ORC4, RB1, TBC1D8, HDAC4, CCND2, PRKDC, SMC1A, EP300, ORC3, BUB3, CHEK2, HDAC7, MDM2, MCM7, CDC14A, HDAC8, CCNH, ESPL1, HDAC1, CDKN1B, RBL1, LOC476070, CCNB2, CDK2, HDAC5, UBE2F, BUB1B, ORC1, HDAC6, MAD1L1, SMAD3, CDC45, CCNE1, CCNB3, TFDP1, E2F3, WEE1, CDH1, CCND3, TGFB1, CDK4, CDC25C, CDC25A, TP53, ATM, ABL1, SKP2, CDC6, CCNA1, SMAD4, CCNB1, CDKN1A, E2F1, ATR, E2F4, HDAC3, MCM6, CHEK1, HDAC2, MCM4, BUB1, ORC5, PKMYT1, MCM2, MAD2L2, E2F2, CDK1, PLK1, ORC2, MCM5, DBF4, GSK3B, GADD45A, ORC6, MCM3, CDC7, CDC14B, E2F6, PCNA, E2F5

Diagram labels: Condensin; Separin; Apoptosis; Securin; p16,15,18,19; p27,57; p21; Ubiquitin; mediated; proteolysis; R-point; (Start)
Notes on components:
- PTTG3: PTTG3; pituitary tumor-transforming
- PTTG1: PTTG1; pituitary tumor-transforming
- YWHAG: YWHAG; tyrosine 3-monooxygenase/tryptophan 5-monooxygenase activation protein gamma polypeptid
- CDK6: CDK6; cyclin-dependent kinase 6 [EC:2.7.1.-]
- CCNA2: CCNA2; cyclin A2
- CDC20: CDC20; CDC20 cell division cycle 20 homolog (S. cerevisiae
- CCNE2: CCNE2; cyclin E
- CDC25B: CDC25B; cell division cycle 25B [EC:3.1.3.48]
- ORC4L: ORC4L; origin recognition complex subunit 4-like (yeast)
- RB1: RB1; retinoblastoma 1 (including osteosarcoma)
- LOC607662 (HDAC4): HDAC4; histone deacetylase 4
- CCND2: CCND2; cyclin D2
- PRKDC: PRKDC; protein kinase DNA-activated catalytic polypeptide [EC:2.7.1.37]
- SMC1A: SMC1L1; SMC1 structural maintenance of chromosomes 1-like 1 (yeast
- EP300: EP300; E1A binding protein p300
- ORC3L: ORC3L; origin recognition complex subunit 3-like (yeast)
- BUB3: BUB3; BUB3 budding uninhibited by benzimidazoles 3 homolog (yeast)
- CHEK2: CHEK2; CHK2 checkpoint homolog (S. pombe) [EC:2.7.1.-]
- LOC486589 (HDAC7): HDAC7A; histone deacetylase 7
- MDM2: MDM2; Mdm2 transformed 3T3 cell double minute 2 p53 binding protein (mouse)
- MCM7: MCM7; MCM7 minichromosome maintenance deficient 7 (S. cerevisiae)
- CDC14A: CDC14A; CDC14 cell division cycle 14 homolog A (S. cerevisiae
- LOC480957 (HDAC8): HDAC8; histone deacetylase
- CCNH: CCNH; cyclin H
- ESPL1: ESPL1; extra spindle poles like 1 (S. cerevisiae
- LOC487309 (HDAC1): HDAC1; histone deacetylase 1
- CDKN1B: CDKN1A; cyclin-dependent kinase inhibitor 1A (p21 Cip1)
- MAD2L1 (LOC476070): MAD2L1; MAD2 mitotic arrest deficient-like 1 (yeast)
- CCNB2: CCNB2; cyclin B2
- CDK2: CDK2; cyclin-dependent kinase 2 [EC:2.7.1.-]
- LOC490941 (HDAC5): HDAC5; histone deacetylase 5
- UBE2F: UBE2F; ubiquitin-conjugating enzyme E2F (UBC6 homolog C. elegans
- BUB1B: BUB1B; BUB1 budding uninhibited by benzimidazoles 1 homolog beta (yeast) [EC:2.7.1.-]
- ORC1L: ORC1L; origin recognition complex subunit 1-like (yeast)
- LOC480907 (HDAC6): HDAC6; histone deacetylase 6
- MAD1L1: MAD1L1; MAD1 mitotic arrest deficient-like 1 (yeast
- PTTG2: PTTG2; pituitary tumor-transforming
- SMAD3: MADH3; MAD mothers against decapentaplegic homolog 3 (Drosophila)
- CDC45L: CDC45L; CDC45 cell division cycle 45-like (S. cerevisiae)
- CCNE1: CCNE1; cyclin E
- CCNB3: CCNB3; cyclin B
- TFDP1: TFDP1; transcription factor Dp-1
- E2F3: E2F3; E2F transcription factor 3
- WEE1: WEE1; WEE1+ homolog (S. pombe) [EC:2.7.1.112]
- CCND3: CCND3; cyclin D3
- RBL1: RBL1; retinoblastoma-like 1 (p107)
- CDK4: CDK4; cyclin-dependent kinase 4 [EC:2.7.1.-]
- CDC25C: CDC25C; cell division cycle 25C [EC:3.1.3.48]
- CDC25A: CDC25A; cell division cycle 25A [EC:3.1.3.48]
- ATM: ATM; ataxia telangiectasia mutated (includes complementation groups A C and D) [EC:2.7.1.37]
- ABL1: ABL1; v-abl Abelson murine leukemia viral oncogene homolog 1 [EC:2.7.1.112
- SKP2: SKP2; S-phase kinase-associated protein 2 (p45
- CDC6: CDC6; CDC6 cell division cycle 6 homolog (S. cerevisiae
- CCNA1: CCNA1; cyclin A1
- SMAD4: MADH4; MAD mothers against decapentaplegic homolog 4 (Drosophila)
- CCNB1: CCNB1; cyclin B1
- E2F1: E2F1; E2F transcription factor 1
- ATR: ATR; ataxia telangiectasia and Rad3 related
- E2F4: E2F4; E2F transcription factor 4 p107/p130-binding
- LOC478040 (HDAC3): HDAC3; histone deacetylase 3
- MCM6: MCM6; MCM6 minichromosome maintenance deficient 6 (MIS5 homolog S. pombe) (S. cerevisiae)
- CHEK1: CHEK1; CHK1 checkpoint homolog (S. pombe) [EC:2.7.1.-]
- LOC475035 (HDAC2): HDAC2; histone deacetylase 2
- MCM4: MCM4; MCM4 minichromosome maintenance deficient 4 (S. cerevisiae
- BUB1: BUB1; BUB1 budding uninhibited by benzimidazoles 1 homolog (yeast) [EC:2.7.1.-]
- ORC5L: ORC5L; origin recognition complex subunit 5-like (yeast)
- PKMYT1: PKMYT1; membrane-associated tyrosine- and threonine-specific cdc2-inhibitory kinas
- MCM2: MCM2; MCM2 minichromosome maintenance deficient 2 mitotin (S. cerevisiae
- MAD2L2: MAD2L2; MAD2 mitotic arrest deficient-like 2 (yeast)
- E2F2: E2F2; E2F transcription factor 2
- CDC2 (CDK1): CDC2; cell division cycle 2 G1 to S and G2 to M [EC:2.7.1.-
- PLK1: PLK; polo-like kinase (Drosophila) [EC:2.7.1.-]
- ORC2L: ORC2L; origin recognition complex subunit 2-like (yeast)
- MCM5: MCM5; MCM5 minichromosome maintenance deficient 5 cell division cycle 46 (S. cerevisiae)
- DBF4: ASK; activator of S phase kinas
- GSK3B: GSK3B; glycogen synthase kinase 3 beta [EC:2.7.1.37]
- ORC6L: ORC6L; origin recognition complex subunit 6-like (yeast)
- MCM3: MCM3; MCM3 minichromosome maintenance deficient 3 (S. cerevisiae)
- CDC7: CDC7L1; CDC7 cell division cycle 7-like 1 (S. cerevisiae) [EC:2.7.1.-]
- CDC14B: CDC14B; CDC14 cell division cycle 14 homolog B (S. cerevisiae
- E2F6: E2F6; E2F transcription factor 6
- PCNA: PCNA; proliferating cell nuclear antigen
- E2F5: E2F5; E2F transcription factor 5 p130-binding
References:
- Canman CE et al. (1998) Activation of the ATM kinase by ionizing radiation and phosphorylation of p53. Science. PMID 9733515